Pathway figure: Schematic representation of the suggested dynamic effects of PGE2 on naïve and primed microglia
Paper: Differential expression of E-type prostanoid receptors 2 and 4 in microglia stimulated with lipopolysaccharide. Ester Bonfill-Teixidor, et al. J Neuroinflammation. 2017;14:3. PMC5234110, Fig. 7
Text mining of the figure suggests these Homo sapiens genes: TLR4, TNF, MT-CO2, G6PD

Caption: Schematic representation of the suggested dynamic effects of PGE2 on naïve and primed microglia. a Stimulation of naïve microglia with LPS activates TLR-4 leading to very rapid transcription of pro-inflammatory genes, including COX-2. COX-2 produces PGE2 and increases the concentration of PGE2 in the extracellular space. Although selective agonists of EP4 or EP2 exert anti-inflammatory effects, PGE2 mainly induces anti-inflammatory effects through EP4 in naïve microglia. b During the course of classical microglial activation, EP4 receptor expression is down-regulated whereas EP2 expression increases and is found in peri-nuclear/nuclear zones enabling responses to high intracellular PGE2. EP2 favors the induction of iNOS, NOX2, and G6PD. G6PD is involved in metabolic changes promoting glucose utilization through the pentose pathway that generates NADPH to fuel NO production by iNOS and free radical generation by NOX2. AA arachidonic acid, COX2 cyclooxygenase-2, G6PD glucose-6-phosphate dehydrogenase, HK hexokinase, TLR-4 Toll-like receptor-4, TF transcription factors, TNF-α tumor necrosis factor-α
